iqgap2 (ZFIN:ZDB-GENE-030131-2878)
Organism: Danio rerio
Type: Gene Ontology causal activity model

Annotated activities:
- iqgap2 acts causally upstream of or within podocyte development [mutant phenotype: PMID 26154927]
- iqgap2 acts causally upstream of or within glomerular filtration [mutant phenotype: PMID 26154927]